LCORL (Homo sapiens): relations recorded in Comparative Toxicogenomics Database
This database curates links between chemicals and genes. Its gene-to-gene pairs are inferred by rule, often only because both genes are linked to the same chemical, so the cited papers may not show a direct effect.

LCORL has its state changed by ABCB1 [PMID 25728017, 28903495]; ALAD [PMID 16341691, 19515364, 20510440, 28903495, 30025905, 30081045]; ALDH2 [PMID 28212632, 28903495]; BACH1 [PMID 28903495, 36096218]; GCLM [PMID 25728017, 28903495]; GSTT1 [PMID 25728017, 28903495]; HECTD4 [PMID 28212632, 28903495]; MT2A [PMID 22005883, 28903495]; MYL2 [PMID 28212632, 28903495]; SLC11A2 [PMID 25483413, 28903495]; SLC4A7 [PMID 17687451, 28903495]; STIM1 [PMID 24953315, 28903495]; TRPC1 [PMID 24953315, 28903495]; VDR [PMID 19515364, 20692022, 23433214, 28903495].
LCORL is affected by 2,2',4,4'-Tetrabromodiphenyl ether [PMID 19095052]; 2,3,7,8-tetrachlorodibenzodioxine [PMID 22298810, 32109520]; Resveratrol [PMID 23557933]; Vincristine [PMID 23649840]; aflatoxin B1 [PMID 30157460]; aristolochic acid A [PMID 33212167]; benzo[a]pyrene [PMID 30157460]; benzo[e]pyrene [PMID 30157460]; butanal [PMID 26079696]; calcitriol [PMID 21592394]; cisplatin [PMID 27392435]; copper(II) sulfate [PMID 19549813]; doxorubicin [PMID 29803840]; entinostat [PMID 27188386]; formaldehyde [PMID 23649840]; iron dichloride [PMID 35984750]; lead(0) [PMID 28903495]; malathion [PMID 37047231]; methapyrilene [PMID 30157460]; methyl methanesulfonate [PMID 23649840]; methylmercury chloride [PMID 28001369]; naphthoquinone [PMID 23811387]; niclosamide [PMID 36318118]; permethrin [PMID 37047231]; testosterone [PMID 21592394, 33359661].
LCORL is affected by thimerosal [PMID 27188386]; valproic acid [PMID 23179753, 25192806, 27188386, 28001369]; vorinostat [PMID 27188386].